MNXR193545: reaction in the MetaNetX namespace

Reaction: GDP (MNXM1103285) + beta-D-Man-(1->3)-alpha-D-GalNAc-diphospho-ditrans,octacis-undecaprenol (MNXM1132615) + H(+) (MNXM1) = GDP-alpha-D-mannose (MNXM1104188) + N-acetyl-alpha-D-galactosaminyl-di-trans,octa-cis-undecaprenyl diphosphate (MNXM1368155)
Mass and charge balanced.
Compounds:
- GDP (MNXM1103285; chebi:58189), C10H12N5O11P2, charge -3, SMILES NC1=NC2=C(N=CN2[C@@H]2O[C@H](COP(=O)([O-])OP(=O)([O-])[O-])[C@@H](O)[C@H]2O)C(=O)N1
- beta-D-Man-(1->3)-alpha-D-GalNAc-diphospho-ditrans,octacis-undecaprenol (MNXM1132615; metacycM:CPD-23886), C69H113NO17P2, charge -2, SMILES CC(=O)N[C@H]1[C@@H](OP(=O)([O-])OP(=O)([O-])OC/C=C(/C)CC/C=C(/C)CC/C=C(/C)CC/C=C(/C)CC/C=C(/C)CC/C=C(/C)CC/C=C(/C)CC/C=C(/C)CC/C=C(\C)CC/C=C(\C)CCC=C(C)C)O[C@H](CO)[C@H](O)[C@@H]1O[C@@H]1O[C@H](CO)[C@@H](O)[C@H](O)[C@@H]1O
- H(+) (MNXM1; mnx:PROTON), H, charge 1, SMILES [H+]
- GDP-alpha-D-mannose (MNXM1104188; chebi:57527), C16H23N5O16P2, charge -2, SMILES NC1=NC2=C(N=CN2[C@@H]2O[C@H](COP(=O)([O-])OP(=O)([O-])O[C@H]3O[C@H](CO)[C@@H](O)[C@H](O)[C@@H]3O)[C@@H](O)[C@H]2O)C(=O)N1
- N-acetyl-alpha-D-galactosaminyl-di-trans,octa-cis-undecaprenyl diphosphate (MNXM1368155; chebi:74214), C63H103NO12P2, charge -2, SMILES CC(=O)N[C@H]1[C@@H](OP(=O)([O-])OP(=O)([O-])OC/C=C(/C)CC/C=C(/C)CC/C=C(/C)CC/C=C(/C)CC/C=C(/C)CC/C=C(/C)CC/C=C(/C)CC/C=C(/C)CC/C=C(\C)CC/C=C(\C)CCC=C(C)C)O[C@H](CO)[C@H](O)[C@@H]1O
EC numbers: 2.4.1

The same reaction in each source database:
- MetaCyc RXN-21936: GDP-alpha-D-mannose + alpha-D-GalNAc-PP-Und => GDP + beta-D-Man-(1->3)-alpha-D-GalNAc-diphospho-ditrans,octacis-undecaprenol + H+
